Xpo5 (MGI:MGI:1913789)
Organism: Mus musculus
Type: Gene Ontology causal activity model

Annotated activities:
- Xpo5 acts causally upstream of or within protein export from nucleus [direct assay: PMID 12426392]
- Xpo5 has nuclear export signal receptor activity [direct assay: PMID 12426392]
- Xpo5 has tRNA binding [direct assay: PMID 12426392]